Reactions and enzymes of one metabolic pathway
1. L-gulono-1,4-lactone + O2 = L-xylo-hex-2-ulono-1,4-lactone + H2O2
   enzyme:  (EC SPONTANEOUS); L-gulonolactone oxidase (EC 1.1.3.8) [Mus musculus Gulo; Arabidopsis thaliana GULLO1, GULLO2, GULLO3, GULLO4, GULLO5, GULLO6, GULLO7]
   note: first step of two-step reaction (see R10053, R03184+R00647); The product spontaneously isomerizes to L-ascorbate. While most higher animals can synthesize ascorbic acid, primates and guinea pigs cannot |CITS: [8175804]|.; natural substrates
   ids: KEGG R03184; MetaCyc L-GULONOLACTONE-OXIDASE-RXN; BRENDA BR47365
2. L-gulono-1,4-lactone + H2O = L-gulonate
   enzyme: gluconolactonase (EC 3.1.1.17) [Homo sapiens RGN; Mus musculus Rgn]; 1,4-lactonase (EC 3.1.1.25)
   note: natural substrates
   ids: KEGG R02933; MetaCyc RXN-8783; SABIO-RK 2792; BRENDA BS401264
3. Ascorbate <=> L-xylo-Hexulonolactone
   enzyme:  (EC SPONTANEOUS); L-gulonolactone oxidase (EC 1.1.3.8) [Mus musculus Gulo; Arabidopsis thaliana GULLO1, GULLO2, GULLO3, GULLO4, GULLO5, GULLO6, GULLO7]
   note: spontaneous   second step of two-step reaction (see R10053, R03184+R00647); |FRAME: L-GULONOLACTONE-OXIDASE-RXN "L-gulonolactone oxidase (EC 1.1.3.8)"| is microsomal flavoprotein (FAD) that produces |FRAME: CPD-329|. It's product spontaneously isomerizes to L-ascorbate.; natural substrates
   ids: KEGG R00647; MetaCyc RXN-8784
4. UDP-glucuronate + H2O <=> UDP + D-Glucuronate
   enzyme:  (EC 3.2.1); glucuronosyltransferase (EC 2.4.1.17) [Homo sapiens UGT1A10, UGT1A1, UGT1A3, UGT1A4, UGT1A5, UGT1A6, UGT1A7, UGT1A8, UGT1A9, UGT2A1, UGT2A2, UGT2A3; Mus musculus Ugt1a1, Ugt1a2, Ugt1a6, Ugt1a7, Ugt1a9, Ugt2a1, Ugt2a2, Ugt2a3, Ugt2b17; Arabidopsis thaliana IPUT1]
   note: natural substrates
   ids: KEGG R08615; MetaCyc RXN3DJ-64
5. D-glucopyranuronate = aldehydo-D-glucuronate
   enzyme: no enzyme assigned
   note: natural substrates
   ids: MetaCyc RXN-14693
6. L-gulonate + NADP+ = aldehydo-D-glucuronate + NADPH + H+
   enzyme: glucuronate reductase (EC 1.1.1.19) [Homo sapiens AKR1A1; Mus musculus Akr1a1]
   note: natural substrates
   ids: MetaCyc GLUCURONATE-REDUCTASE-RXN
Gene names in square brackets are Swiss-Prot proteins with that EC number.

Pathway: L-ascorbate biosynthesis IV (animals, D-glucuronate pathway) (MetaCyc pathway; reactions matched in BKMS-react)